Caption: A summary of the biochemical reactions involving folate and vitamin B12 inside an oligodendrocyte and proposed inhibition of myelin production by co-administration of methotrexate (MTX) and drugs affecting vitamin B12. Abbreviations: 5-MTHF (5-methyltetrahydrofolate, levomefolic acid), MB 12 (methyl B12), THF (tetrahydrofolate, tetrahydrofolic acid), 5,10-MTHF (5,10-methylene THF), DHF (dihydrofolate, dihydrofolic acid), DHFR (dihydrofolate reductase), MB 12 (methyl-vitamin B12), MTHFR (methylenetetrafolate reductase), MTX (methotrexate), met synthase (methionine synthase), SHMT (serine hydroxyl-methyltransferase). MTHF participates in the production of methionine from homocysteine by methionine synthase, catalyzed by MB12 and zinc, creating THF and methionine. THF participates in the production of purines and pyrimidines for DNA synthesis. Methionine is a vital amino acid involved in myelin production via its conversion to S-adenosyl methionine (SAM). SAM is involved in the methylation of many proteins and intermediates ultimately involved in myelin production, such as phosphatidylcholine, which is important in the production of sphingomyelin, a major component of the myelin sheath. Homocysteine can be converted to homocysteic acid and homocysteine sulfinic acid which are excitotoxic glutamate analogues acting at the N-methyl-d-aspartate (NMDA) receptor, which may be a factor in acute methotrexate-induced neurotoxicity. Methotrexate inhibits the function of DHFR, preventing the conversion of DHF to MTHF. Active vitamin B12 contains reduced cobalt (Co+), but nitrous oxide (N2O) produces irreversible oxidation to Co++ and Co+++, rendering vitamin B12 inactive. Any simultaneous compromise of folate and vitamin B12 via co-administration of methotrexate and agents known to deplete active vitamin B12, such as N2O could result in increased homocysteine and reduced methionine levels both of which may contribute to the neurotoxic effects of methotrexate treatment. Other as yet unidentified compounds may also reduce bioavailable vitamin B12 levels. Blue arrows indicate proposed increase or reduction in various relevant pathway metabolites
Paper: Drug interactions may be important risk factors for methotrexate neurotoxicity, particularly in pediatric leukemia patients. Victoria J. Forster, et al. Cancer Chemother Pharmacol. 2016;78(5):1093-1096. PMC5083755, F1
Pathway figure: A summary of the biochemical reactions involving folate and vitamin B12 inside an oligodendrocyte and proposed inhibition of myelin production by co-administration of methotrexate (MTX) and drugs affecting vitamin B12
